# The Uncharacterized Bacterial Protein-17 (UBP17) Family (TC 9.B.219)

Transporter Classification Database family. Class 9: Incompletely Characterized Transport Systems; subclass 9.B: Putative transport proteins.

The Uncharacterized Bacterial Protein-17 (UBP17) Family

The proteins in this family are usually 300 aas long or longer and have 5 TMSs.